Source: MetaCyc pathway diagram

Processes:
1. (2E,6E)-farnesyl diphosphate => (+)-epi-isozizaene + diphosphate
   catalysed by: epi-isozizaene synthase
2. H+ + O2 + NADPH + (+)-epi-isozizaene => H2O + NADP+ + (5R)-albaflavenol
   catalysed by: epi-isozizaene 5-monooxygenase
3. O2 + NADPH + H+ + (5R)-albaflavenol => NADP+ + albaflavenone + 2 H2O
   catalysed by: epi-isozizaene 5-monooxygenase
4. H+ + (+)-epi-isozizaene + NADPH + O2 => (5S)-albaflavenol + NADP+ + H2O
   catalysed by: epi-isozizaene 5-monooxygenase
5. NADPH + O2 + (5S)-albaflavenol + H+ => 2 H2O + albaflavenone + NADP+
   catalysed by: epi-isozizaene 5-monooxygenase

This is the pathway albaflavenone biosynthesis

Identifier: PWY-5887
